Secondary metabolite biosynthesis in Talaromyces stipitatus (strain ATCC 10500 / CBS 375.48 / QM 6759 / NRRL 1006) (Penicillium stipitatum)

Class: Secondary metabolite biosynthesis

Member: Partially reducing polyketide synthase tpeA, gene tpeA, UniProt B8MV59, EC 2.3.1.-
  Cofactors: pantetheine 4'-phosphate
  Function: Partially reducing polyketide synthase; part of the gene cluster that mediates the biosynthesis of polyesters containing 2,4-dihydroxy-6-(2-hydroxypropyl)benzoate and 3-hydroxybutyrate moieties, such as talapolyester G, 15G256beta and 15G256beta-2; as well as to oxidized derivatives such as 15G256alpha (PubMed:35889347). The biosynthesis of the polyesters probably starts with the formation of the diketide 3-hydroxybutyryl-S-ACP catalyzed by the partially reducing polyketide synthase tpeA (Probable). The acceptance of 3-hydroxybutyryl by the non-reducing polyketide synthase tpeB would initiate further elongation and cyclization, catalyzed by KS and PT, respectively, to form 2,4-dihydroxy-6-(2-hydroxyn-propyl)benzoyl-S-ACP intermediate (Probable). The TE domain could catalyze lactonization at this step to yield 6-hydroxymellein as a derailment product (Probable). The polyesterification process maybe occurs when additional molecules of 3-hydroxybutyryl are transferred to tpeB (Probable). Following the first esterification step, an intramolecular cyclization catalyzed by the TE domain of tpeB would give talarodioxadione 1, whereas the ethyl esterification of talapolyester G perhaps happens spontaneously (Probable). Further oxidation by the cytochrome P450 monooxygenase tpeC then leads to the formation of oxidized derivatives (Probable).
  Evidence for the pathway: experimental (PMID:35889347)
Member: Non-reducing polyketide synthase tpeB, gene tpeB, UniProt B8MV60, EC 2.3.1.-
  Cofactors: pantetheine 4'-phosphate
  Function: Non-reducing polyketide synthase; part of the gene cluster that mediates the biosynthesis of polyesters containing 2,4-dihydroxy-6-(2-hydroxypropyl)benzoate and 3-hydroxybutyrate moieties, such as talapolyester G, 15G256beta and 15G256beta-2; as well as to oxidized derivatives such as 15G256alpha (PubMed:35889347). The biosynthesis of the polyesters probably starts with the formation of the diketide 3-hydroxybutyryl-S-ACP catalyzed by the partially reducing polyketide synthase tpeA (Probable). The acceptance of 3-hydroxybutyryl by the non-reducing polyketide synthase tpeB would initiate further elongation and cyclization, catalyzed by KS and PT, respectively, to form 2,4-dihydroxy-6-(2-hydroxyn-propyl)benzoyl-S-ACP intermediate (Probable). The TE domain could catalyze lactonization at this step to yield 6-hydroxymellein as a derailment product (Probable). The polyesterification process maybe occurs when additional molecules of 3-hydroxybutyryl are transferred to tpeB (Probable). Following the first esterification step, an intramolecular cyclization catalyzed by the TE domain of tpeB would give talarodioxadione 1, whereas the ethyl esterification of talapolyester G perhaps happens spontaneously (Probable). Further oxidation by the cytochrome P450 monooxygenase tpeC then leads to the formation of oxidized derivatives (Probable).
  Evidence for the pathway: experimental (PMID:35889347)
Member: Cytochrome P450 monooxygenase tpeC, gene tpeC, UniProt B8MV61, EC 1.14.-.-
  Cofactors: heme
  Location: Membrane; Single-pass membrane protein
  Function: Cytochrome P450 monooxygenase; part of the gene cluster that mediates the biosynthesis of polyesters containing 2,4-dihydroxy-6-(2-hydroxypropyl)benzoate and 3-hydroxybutyrate moieties, such as talapolyester G, 15G256beta and 15G256beta-2; as well as to oxidized derivatives such as 15G256alpha (PubMed:35889347). The biosynthesis of the polyesters probably starts with the formation of the diketide 3-hydroxybutyryl-S-ACP catalyzed by the partially reducing polyketide synthase tpeA (Probable). The acceptance of 3-hydroxybutyryl by the non-reducing polyketide synthase tpeB would initiate further elongation and cyclization, catalyzed by KS and PT, respectively, to form 2,4-dihydroxy-6-(2-hydroxyn-propyl)benzoyl-S-ACP intermediate (Probable). The TE domain could catalyze lactonization at this step to yield 6-hydroxymellein as a derailment product (Probable). The polyesterification process maybe occurs when additional molecules of 3-hydroxybutyryl are transferred to tpeB (Probable). Following the first esterification step, an intramolecular cyclization catalyzed by the TE domain of tpeB would give talarodioxadione 1, whereas the ethyl esterification of talapolyester G perhaps happens spontaneously (Probable). Further oxidation by the cytochrome P450 monooxygenase tpeC then leads to the formation of oxidized derivatives (Probable).
  Evidence for the pathway: experimental (PMID:35889347)
Member: 3-methylorcinaldehyde synthase tropA, gene tropA, UniProt B8M9J9, EC 2.3.1.-
  Function: Non-reducing polyketide synthase; part of the gene cluster that mediates the biosynthesis of the tropolone class of fungal maleic anhydrides (PubMed:22508998, PubMed:24863423). The pathway begins with the synthesis of 3-methylorcinaldehyde by the non-reducing polyketide synthase (PKS) tropA (PubMed:22508998). 3-methylorcinaldehyde is the substrate for the FAD-dependent monooxygenase tropB to yield a dearomatized hydroxycyclohexadione (PubMed:22508998, PubMed:24863423). The 2-oxoglutarate-dependent dioxygenase tropC then performs the oxidative ring expansion to provide the first tropolone metabolite stipitaldehyde (PubMed:22508998, PubMed:24863423). Trop D converts stipitaldehyde into stipitacetal which is in turn converted to stipitalide by the short-chain dehydrogenase/reductase tropE (PubMed:24863423). The next steps involve tropF, tropG, tropH, tropI and tropJ to form successive tropolone maleic anhydrides including stipitaldehydic, stipitatonic and stipitatic acids (PubMed:24863423).
  Evidence for the pathway: experimental (PMID:22508998)
Member: FAD-dependent monooxygenase tropB, gene tropB, UniProt B8M9J8, EC 1.-.-.-
  Cofactors: FAD
  Location: Membrane; Single-pass membrane protein
  Function: FAD-dependent monooxygenase; part of the gene cluster that mediates the biosynthesis of the tropolone class of fungal maleic anhydrides (PubMed:22508998, PubMed:24863423, PubMed:31346489). Within the pathway, tropB catalyzes a synthetically challenging asymmetric oxidative dearomatization reaction to convert 3-methylorcinaldehyde into a hydroxycyclohexadione (PubMed:22508998, PubMed:24863423, PubMed:31346489). The pathway begins with the synthesis of 3-methylorcinaldehyde by the non-reducing polyketide synthase (PKS) tropA. 3-methylorcinaldehyde is the substrate for the FAD-dependent monooxygenase tropB to yield a dearomatized hydroxycyclohexadione. The 2-oxoglutarate-dependent dioxygenase tropC then performs the oxidative ring expansion to provide the first tropolone metabolite stipitaldehyde. Trop D converts stipitaldehyde into stipitacetal which is in turn converted to stipitalide by the short-chain dehydrogenase/reductase tropE. The next steps involve tropF, tropG, tropH, tropI and tropJ to form successive tropolone maleic anhydrides including stipitaldehydic, stipitatonic and stipitatic acids (Probable).
  Evidence for the pathway: experimental (PMID:22508998, PMID:31346489)
Member: 2-oxoglutarate-dependent dioxygenase tropC, gene tropC, UniProt B8M9K5, EC 1.14.-.-
  Cofactors: Fe(2+)
  Function: 2-oxoglutarate-dependent dioxygenase; part of the gene cluster that mediates the biosynthesis of the tropolone class of fungal maleic anhydrides (PubMed:22508998, PubMed:24863423). The pathway begins with the synthesis of 3-methylorcinaldehyde by the non-reducing polyketide synthase (PKS) tropA (PubMed:22508998). 3-methylorcinaldehyde is the substrate for the FAD-dependent monooxygenase tropB to yield a dearomatized hydroxycyclohexadione (PubMed:22508998, PubMed:24863423). The 2-oxoglutarate-dependent dioxygenase tropC then performs the oxidative ring expansion to provide the first tropolone metabolite stipitaldehyde (PubMed:22508998, PubMed:24863423). Trop D converts stipitaldehyde into stipitacetal which is in turn converted to stipitalide by the short-chain dehydrogenase/reductase tropE (PubMed:24863423). The next steps involve tropF, tropG, tropH, tropI and tropJ to form successive tropolone maleic anhydrides including stipitaldehydic, stipitatonic and stipitatic acids (PubMed:24863423).
  Evidence for the pathway: experimental (PMID:22508998)
Member: Cytochrome P450 monooxygenase tropD, gene tropD, UniProt B8M9J6, EC 1.-.-.-
  Cofactors: heme
  Location: Membrane; Single-pass membrane protein
  Function: Cytochrome P450 monooxygenase; part of the gene cluster that mediates the biosynthesis of the tropolone class of fungal maleic anhydrides (PubMed:22508998, PubMed:24863423). The pathway begins with the synthesis of 3-methylorcinaldehyde by the non-reducing polyketide synthase (PKS) tropA (PubMed:22508998). 3-methylorcinaldehyde is the substrate for the FAD-dependent monooxygenase tropB to yield a dearomatized hydroxycyclohexadione (PubMed:22508998, PubMed:24863423). The 2-oxoglutarate-dependent dioxygenase tropC then performs the oxidative ring expansion to provide the first tropolone metabolite stipitaldehyde (PubMed:22508998, PubMed:24863423). Trop D converts stipitaldehyde into stipitacetal which is in turn converted to stipitalide by the short-chain dehydrogenase/reductase tropE (PubMed:24863423). The next steps involve tropF, tropG, tropH, tropI and tropJ to form successive tropolone maleic anhydrides including stipitaldehydic, stipitatonic and stipitatic acids (PubMed:24863423).
  Evidence for the pathway: experimental (PMID:22508998)
Member: Short-chain dehydrogenase/reductase tropE, gene tropE, UniProt B8M9K8, EC 1.1.1.-
  Function: Short-chain dehydrogenase/reductase; part of the gene cluster that mediates the biosynthesis of the tropolone class of fungal maleic anhydrides (PubMed:22508998, PubMed:24863423). The pathway begins with the synthesis of 3-methylorcinaldehyde by the non-reducing polyketide synthase (PKS) tropA (PubMed:22508998). 3-methylorcinaldehyde is the substrate for the FAD-dependent monooxygenase tropB to yield a dearomatized hydroxycyclohexadione (PubMed:22508998, PubMed:24863423). The 2-oxoglutarate-dependent dioxygenase tropC then performs the oxidative ring expansion to provide the first tropolone metabolite stipitaldehyde (PubMed:22508998, PubMed:24863423). Trop D converts stipitaldehyde into stipitacetal which is in turn converted to stipitalide by the short-chain dehydrogenase/reductase tropE (PubMed:24863423). The next steps involve tropF, tropG, tropH, tropI and tropJ to form successive tropolone maleic anhydrides including stipitaldehydic, stipitatonic and stipitatic acids (PubMed:24863423).
  Evidence for the pathway: experimental (PMID:24863423)
Member: Esterase tropF, gene tropF, UniProt B8M9K3, EC 3.1.2.-
  Function: Esterase; part of the gene cluster that mediates the biosynthesis of the tropolone class of fungal maleic anhydrides (PubMed:22508998, PubMed:24863423). The pathway begins with the synthesis of 3-methylorcinaldehyde by the non-reducing polyketide synthase (PKS) tropA (PubMed:22508998). 3-methylorcinaldehyde is the substrate for the FAD-dependent monooxygenase tropB to yield a dearomatized hydroxycyclohexadione (PubMed:22508998, PubMed:24863423). The 2-oxoglutarate-dependent dioxygenase tropC then performs the oxidative ring expansion to provide the first tropolone metabolite stipitaldehyde (PubMed:22508998, PubMed:24863423). Trop D converts stipitaldehyde into stipitacetal which is in turn converted to stipitalide by the short-chain dehydrogenase/reductase tropE (PubMed:24863423). The next steps involve tropF, tropG, tropH, tropI and tropJ to form successive tropolone maleic anhydrides including stipitaldehydic, stipitatonic and stipitatic acids (PubMed:24863423).
  Evidence for the pathway: experimental (PMID:24863423)
Member: Short-chain dehydrogenase/reductase tropG, gene tropG, UniProt B8M9L2, EC 1.1.1.-
  Function: Short-chain dehydrogenase/reductase; part of the gene cluster that mediates the biosynthesis of the tropolone class of fungal maleic anhydrides (PubMed:22508998, PubMed:24863423). The pathway begins with the synthesis of 3-methylorcinaldehyde by the non-reducing polyketide synthase (PKS) tropA (PubMed:22508998). 3-methylorcinaldehyde is the substrate for the FAD-dependent monooxygenase tropB to yield a dearomatized hydroxycyclohexadione (PubMed:22508998, PubMed:24863423). The 2-oxoglutarate-dependent dioxygenase tropC then performs the oxidative ring expansion to provide the first tropolone metabolite stipitaldehyde (PubMed:22508998, PubMed:24863423). Trop D converts stipitaldehyde into stipitacetal which is in turn converted to stipitalide by the short-chain dehydrogenase/reductase tropE (PubMed:24863423). The next steps involve tropF, tropG, tropH, tropI and tropJ to form successive tropolone maleic anhydrides including stipitaldehydic, stipitatonic and stipitatic acids (PubMed:24863423).
  Evidence for the pathway: experimental (PMID:24863423)
Member: Aldehyde dehydrogenase tropH, gene tropH, UniProt B8M9K4, EC 1.2.1.3
  an aldehyde + NAD(+) + H2O = a carboxylate + NADH + 2 H(+) [RHEA:16185]
  Function: Aldehyde dehydrogenase; part of the gene cluster that mediates the biosynthesis of the tropolone class of fungal maleic anhydrides (PubMed:22508998, PubMed:24863423). The pathway begins with the synthesis of 3-methylorcinaldehyde by the non-reducing polyketide synthase (PKS) tropA (PubMed:22508998). 3-methylorcinaldehyde is the substrate for the FAD-dependent monooxygenase tropB to yield a dearomatized hydroxycyclohexadione (PubMed:22508998, PubMed:24863423). The 2-oxoglutarate-dependent dioxygenase tropC then performs the oxidative ring expansion to provide the first tropolone metabolite stipitaldehyde (PubMed:22508998, PubMed:24863423). Trop D converts stipitaldehyde into stipitacetal which is in turn converted to stipitalide by the short-chain dehydrogenase/reductase tropE (PubMed:24863423). The next steps involve tropF, tropG, tropH, tropI and tropJ to form successive tropolone maleic anhydrides including stipitaldehydic, stipitatonic and stipitatic acids (PubMed:24863423).
  Evidence for the pathway: experimental (PMID:24863423)
Member: Hydrolase tropI, gene tropI, UniProt B8M9K0, EC 3.1.1.-
  Function: Hydrolase; part of the gene cluster that mediates the biosynthesis of the tropolone class of fungal maleic anhydrides (PubMed:22508998, PubMed:24863423). The pathway begins with the synthesis of 3-methylorcinaldehyde by the non-reducing polyketide synthase (PKS) tropA (PubMed:22508998). 3-methylorcinaldehyde is the substrate for the FAD-dependent monooxygenase tropB to yield a dearomatized hydroxycyclohexadione (PubMed:22508998, PubMed:24863423). The 2-oxoglutarate-dependent dioxygenase tropC then performs the oxidative ring expansion to provide the first tropolone metabolite stipitaldehyde (PubMed:22508998, PubMed:24863423). Trop D converts stipitaldehyde into stipitacetal which is in turn converted to stipitalide by the short-chain dehydrogenase/reductase tropE (PubMed:24863423). The next steps involve tropF, tropG, tropH, tropI and tropJ to form successive tropolone maleic anhydrides including stipitaldehydic, stipitatonic and stipitatic acids (PubMed:24863423).
  Evidence for the pathway: experimental (PMID:24863423)
Member: Decarboxylase tropJ, gene tropJ, UniProt B8M9J5, EC 1.-.-.-
  Cofactors: Zn(2+)
  Function: Decarboxylase; part of the gene cluster that mediates the biosynthesis of the tropolone class of fungal maleic anhydrides (PubMed:22508998, PubMed:24863423). The pathway begins with the synthesis of 3-methylorcinaldehyde by the non-reducing polyketide synthase (PKS) tropA (PubMed:22508998). 3-methylorcinaldehyde is the substrate for the FAD-dependent monooxygenase tropB to yield a dearomatized hydroxycyclohexadione (PubMed:22508998, PubMed:24863423). The 2-oxoglutarate-dependent dioxygenase tropC then performs the oxidative ring expansion to provide the first tropolone metabolite stipitaldehyde (PubMed:22508998, PubMed:24863423). Trop D converts stipitaldehyde into stipitacetal which is in turn converted to stipitalide by the short-chain dehydrogenase/reductase tropE (PubMed:24863423). The next steps involve tropF, tropG, tropH, tropI and tropJ to form successive tropolone maleic anhydrides including stipitaldehydic, stipitatonic and stipitatic acids (PubMed:24863423).
  Evidence for the pathway: experimental (PMID:24863423)
Member: Highly reducing polyketide synthase tstA, gene tstA, UniProt B8MKY6, EC 2.3.1.-
  Cofactors: pantetheine 4'-phosphate
  Function: Highly reducing polyketide synthase; part of the gene cluster that mediates the biosynthesis of the antihypercholesterolemic agents phomoidrides which are dimeric anhydrides (PubMed:26558485, PubMed:36374185). The pathway begins with the highly reducing polyketide synthase tstA that catalyzes the formation of a C12-fatty acyl-ACP, starting from one acetate and 5 malonate units (PubMed:26558485, PubMed:36374185). The hydrolase tstM is involved in the release of the C12-fatty acyl chain from tstA. The alkylcitrate synthase (ACS) tstJ and the alkylcitrate dehydratase (ACDH) tstI then give rise to decarboxylated monomeric anhydrides by coupling the C12-fatty acyl chain with oxalacetic acid. The cyclase tstC is responsible for the dimerization of the monomeric anhydrides which leads to the production of prephomoidride that contains the characteristic bicyclo[4.3.1]deca-1,6-diene system of phomoidrides. Iterative oxidation catalyzed by the alpha-ketoglutarate-dependent dioxygenase tstK produced then phomoidride A. Finally, the methyltransferase tstE converts phomoidride A to phomoidride B via an acetalization reaction. The phosphatidylethanolamine-binding protein tstB and tstN are not essential for dimerization and their functions have still to be determined (PubMed:36374185).
  Evidence for the pathway: experimental (PMID:26558485, PMID:36374185)
Member: Dimerizing cyclase tstC, gene tstC, UniProt B8MKZ0, EC 5.-.-.-
  2 [4-(deca-1,8-diyl)-2,5-dioxo-2,5-dihydro-3-furanyl]acetate + H(+) => 2-[(1R,8S,14R,15R)-11-hydroxy-14,15-bis[(6E)-oct-6-en-1-yl]-3,5,9-trioxo-4,10-dioxatetracyclo[9.4.0.0(2,6).0(8,12)]pentadeca-2(6),12-dien-8-yl]acetate + CO2 [RHEA:77651] PMID:36374185
  Function: Dimerizing cyclase; part of the gene cluster that mediates the biosynthesis of the antihypercholesterolemic agents phomoidrides which are dimeric anhydrides (PubMed:26558485, PubMed:36374185). Within the pathway, tstC produces the bicyclo[4.3.1]deca-1,6-diene core of phomoidrides via the dimerization of the monomeric anhydrides leading to prephomoidride (PubMed:36374185). The pathway begins with the highly reducing polyketide synthase tstA that catalyzes the formation of a C12-fatty acyl-ACP, starting from one acetate and 5 malonate units. The hydrolase tstM is involved in the release of the C12-fatty acyl chain from phiA. The alkylcitrate synthase (ACS) tstJ and the alkylcitrate dehydratase (ACDH) tstI then give rise to decarboxylated monomeric anhydrides by coupling the C12-fatty acyl chain with oxalacetic acid. The cyclase tstC is responsible for the dimerization of the monomeric anhydrides which leads to the production of prephomoidride that contains the characteristic bicyclo[4.3.1]deca-1,6-diene system of phomoidrides. Iterative oxidation catalyzed by the alpha-ketoglutarate-dependent dioxygenase tstK produced then phomoidride A. Finally, the methyltransferase tstE converts phomoidride A to phomoidride B via an acetalization reaction. The phosphatidylethanolamine-binding protein tstB and tstN are not essential for dimerization and their functions have still to be determined (PubMed:36374185).
  Evidence for the pathway: experimental (PMID:36374185)
Member: O-methyltransferase tstE, gene tstE, UniProt B8MKZ2, EC 2.1.3.-
  phomoidride A + S-adenosyl-L-methionine => (-)-phomoidride B + methanol + S-adenosyl-L-homocysteine + H(+) [RHEA:77659] PMID:36374185
  Evidence for the pathway: experimental (PMID:36374185)
Member: Alkylcitrate dehydratase phiI, gene tstI, UniProt B8MKZ4, EC 4.2.1.-
  (4E,11E)-2-hydroxytrideca-4,11-dien-1,2,3-tricarboxylate + 2 H(+) => [4-(deca-1,8-diyl)-2,5-dioxo-2,5-dihydro-3-furanyl]acetate + 2 H2O [RHEA:77755] PMID:26558485
  Function: Alkylcitrate dehydratasee; part of the gene cluster that mediates the biosynthesis of the antihypercholesterolemic agents phomoidrides which are dimeric anhydrides (PubMed:26558485, PubMed:36374185). Within the pathway, the alkylcitrate synthase (ACS) tstiJ and the alkylcitrate dehydratase (ACDH) tstI produce the decarboxylated monomeric anhydrides by coupling the C12-fatty acyl product from phiA with oxalacetic acid (PubMed:26558485, PubMed:36374185). The pathway begins with the highly reducing polyketide synthase tstA that catalyzes the formation of a C12-fatty acyl-ACP, starting from one acetate and 5 malonate units. The hydrolase tstM is involved in the release of the C12-fatty acyl chain from phiA. The alkylcitrate synthase (ACS) tstJ and the alkylcitrate dehydratase (ACDH) tstI then give rise to decarboxylated monomeric anhydrides by coupling the C12-fatty acyl chain with oxalacetic acid. The cyclase tstC is responsible for the dimerization of the monomeric anhydrides which leads to the production of prephomoidride that contains the characteristic bicyclo[4.3.1]deca-1,6-diene system of phomoidrides. Iterative oxidation catalyzed by the alpha-ketoglutarate-dependent dioxygenase tstK produced then phomoidride A. Finally, the methyltransferase tstE converts phomoidride A to phomoidride B via an acetalization reaction. The phosphatidylethanolamine-binding protein tstB and tstN are not essential for dimerization and their functions have still to be determined (PubMed:36374185).
  Evidence for the pathway: experimental (PMID:26558485, PMID:36374185)
Member: Alkylcitrate synthase tstJ, gene tstJ, UniProt B8MKZ3, EC 2.3.3.-
  (2E,10E)-dode-2,10-dicenoyl-CoA + oxaloacetate + H2O => (4E,11E)-2-hydroxytrideca-4,11-dien-1,2,3-tricarboxylate + CoA + H(+) [RHEA:77751] PMID:26558485
  Evidence for the pathway: experimental (PMID:26558485, PMID:36374185)
Member: Hydrolase phiM, gene tstM, UniProt B8MKZ6, EC 3.1.2.-
  Function: Hydrolase; part of the gene cluster that mediates the biosynthesis of the antihypercholesterolemic agents phomoidrides which are dimeric anhydrides (PubMed:26558485, PubMed:36374185). Within the pathway, phiM releases the C12-fatty acyl chain from phiA (PubMed:36374185). The pathway begins with the highly reducing polyketide synthase tstA that catalyzes the formation of a C12-fatty acyl-ACP, starting from one acetate and 5 malonate units. The hydrolase tstM is involved in the release of the C12-fatty acyl chain from phiA. The alkylcitrate synthase (ACS) tstJ and the alkylcitrate dehydratase (ACDH) tstI then give rise to decarboxylated monomeric anhydrides by coupling the C12-fatty acyl chain with oxalacetic acid. The cyclase tstC is responsible for the dimerization of the monomeric anhydrides which leads to the production of prephomoidride that contains the characteristic bicyclo[4.3.1]deca-1,6-diene system of phomoidrides. Iterative oxidation catalyzed by the alpha-ketoglutarate-dependent dioxygenase tstK produced then phomoidride A. Finally, the methyltransferase tstE converts phomoidride A to phomoidride B via an acetalization reaction. The phosphatidylethanolamine-binding protein tstB and tstN are not essential for dimerization and their functions have still to be determined (PubMed:36374185).
  Evidence for the pathway: experimental (PMID:36374185)
